# Gemopatrilat (USAN/INN)
KEGG drug D04312

## Properties
- Formula: C19H26N2O4S
- Exact mass: 378.1613
- Mol weight: 378.4857

## Efficacy
- Antihypertensive

## Targets
- ACE (CD143)

## Pathways of the targets
- Renin-angiotensin system (hsa04614)
- Renin secretion (hsa04924)

## Classification
- Target-based classification of drugs > Enzymes > Hydrolases (EC3) > Peptidyl-dipeptidases > ACE (CD143)

## Comment
- Treatment of hypertension and congestive heart failure (vasopeptidase inhibitor)

## Cross-references
- CAS: 160135-92-2
- PubChem: 47206240
- ChEMBL: CHEMBL107747 CHEMBL114658
- LigandBox: D04312
